Fulvestrant
organism not stated, Comparative Toxicogenomics Database, MeSH D000077267

Fulvestrant results in decreased activity of protein:
- ESR1 (PMID 15458977)

Fulvestrant results in increased expression of:
- ESR1 (PMID 19528477)

Interactions in context:
- Fulvestrant inhibits the reaction [nonylphenol promotes the reaction [AGT protein modified form results in increased secretion of Aldosterone]] (PMID 22001352)
- ESR1 affects the susceptibility to Fulvestrant (PMID 24169358)
- Fulvestrant binds to and results in decreased activity of ESR1 protein (PMID 18559275, 19427779, 21484412)
- Fulvestrant inhibits the reaction [1-hydroxypyrene results in increased activity of ESR1 protein] (PMID 22989670)
- Fulvestrant inhibits the reaction [Estradiol results in increased activity of ESR1 protein] (PMID 22989670)
- Fulvestrant inhibits the reaction [Resveratrol results in increased expression of ESR1 protein mutant form] (PMID 12594813)
- Fulvestrant binds to and results in decreased activity of ESR2 protein (PMID 18559275, 21484412)
- Fulvestrant inhibits the reaction [1-hydroxypyrene results in increased activity of ESR2 protein] (PMID 22989670)
- Fulvestrant inhibits the reaction [1-naphthol results in increased activity of ESR2 protein] (PMID 22989670)
- Fulvestrant inhibits the reaction [9-phenanthrol results in increased activity of ESR2 protein] (PMID 22989670)
- Fulvestrant inhibits the reaction [Estradiol results in increased activity of ESR2 protein] (PMID 22989670)
- Fulvestrant inhibits the reaction [Dihydrotestosterone results in increased expression of KLK3 mRNA] (PMID 15955889)
- Fulvestrant inhibits the reaction [Resveratrol results in increased expression of TGFA mRNA] (PMID 12594813)

Effects on cell and tissue processes:
- Fulvestrant affects negative regulation of intracellular estrogen receptor signaling pathway (PMID 22982565)
